# PSG7
Organism: Homo sapiens
Identifier: Q13046
Protein name: Pregnancy-specific beta-1-glycoprotein 7

Regulation collected from pathway and interaction resources:
AR (Androgen receptor) regulates transcription of PSG7 [HTRIdb; PMID 20610535]
FOXF2 (Forkhead box protein F2) represses transcription of PSG7 [TRRUST, DoRothEA confidence D; PMID 19562724]

Intercellular roles and location: ecm, ligand, secreted